Organism: Homo sapiens

Regulation collected from pathway and interaction resources:
Binding partners, no direction known: CAPZB [HINT, IntAct, SPIKE; PMID 17353931, 35271311, 17145710]

Intercellular roles and location: intracellular, receptor

Target: TWF2
Identifier: Q6IBS0
Protein name: Twinfilin-2